Biomass composition in Komagataella pastoris
Subsystem of Torres2019 - Contextualized P. pastoris GSMM under glucose growth and various oxygenation levels (BioModels MODEL1910040001), a genome-scale metabolic model of Komagataella pastoris. It holds 16 reactions.

1. Phospholipid composition (mmol/mmol)
   0.5066 Phosphatidylcholine, yeast-specific + 0.0246 Phosphatidate, yeast-specific + 0.0645 phosphatidylserine, yeast-specific + 0.0617 phosphatidyl-1D-myo-inositol, yeast-specific + 0.3287 phosphatidylethanolamine, yeast-specific + 0.0138 Cardiolipin, yeast-specific -> PHOSPHOLIPID  (cytosol)

2. Aminoacid composition (mmol/g) - Glycerol
   0.7272 L-Glutamine + 0.7272 L-Glutamate + 0.0749 L-Methionine + 0.6103 L-Serine + 0.8071 L-Alanine + 0.4495 L-Aspartate + 0.5811 Glycine + 0.4495 L-Asparagine + 0.4967 L-Arginine + 0.097 L-Tryptophan + 0.2932 L-Phenylalanine + 0.6166 L-Lysine + 0.2054 L-Tyrosine + 0.6189 L-Threonine + 0.032 L-Cysteine + 0.6606 L-Leucine + 0.1909 L-Histidine + 0.5404 L-Valine + 0.4063 L-Proline + 0.4094 L-Isoleucine -> Protein  (cytosol)

3. Biomass composition (g/g)
   71.98 H2O + 71.98 ATP + 0.062 Lipids + 0.37 Protein + 0.369 Carbohydrates + 0.066 RNA + 0.0013 DNA + Cofactors and small molecules -> 71.98 H+ + 71.98 Phosphate + 71.98 ADP + Biomass  (cytosol)

4. Biomass composition 80:20 (g/g)
   104.7 H2O + 104.7 ATP + 0.088 Lipids + 0.349 Protein + 0.359 Carbohydrates + 0.05 RNA + 0.001 DNA + Cofactors and small molecules -> 104.7 H+ + 104.7 Phosphate + 104.7 ADP + Biomass  (cytosol) Closed in the default model.

5. Biomass composition 60:40 (g/g)
   125.65 H2O + 94.71 ATP + 0.065 Lipids + 0.378 Protein + 0.304 Carbohydrates + 0.053 RNA + 0.0015 DNA + Cofactors and small molecules -> 94.71 H+ + 94.71 Phosphate + 94.71 ADP + Biomass  (cytosol) Closed in the default model.

6. Biomass composition 40:60 (g/g)
   21.067 H2O + 125.65 ATP + 0.073 Lipids + 0.427 Protein + 0.291 Carbohydrates + 0.045 RNA + 0.0029 DNA + Cofactors and small molecules -> 125.65 H+ + 125.65 Phosphate + 125.65 ADP + Biomass  (cytosol) Closed in the default model.

7. Biomass composition 80:20 (g/g)
   69.79 H2O + 69.79 ATP + 0.016 Lipids + 0.385 Protein + 0.388 Carbohydrates + 0.069 RNA + 0.0013 DNA + Cofactors and small molecules -> 69.79 H+ + 69.79 Phosphate + 69.79 ADP + Biomass  (cytosol) Closed in the default model.

8. Biomass composition 60:40 (g/g)
   90.8 H2O + 90.8 ATP + 0.019 Lipids + 0.421 Protein + 0.371 Carbohydrates + 0.063 RNA + 0.0017 DNA + Cofactors and small molecules -> 90.8 H+ + 90.8 Phosphate + 90.8 ADP + Biomass  (cytosol) Closed in the default model.

9. Biomass composition 40:60 (g/g)
   89.69 H2O + 89.69 ATP + 0.057 Lipids + 0.368 Protein + 0.33 Carbohydrates + 0.065 RNA + 0.0019 DNA + Cofactors and small molecules -> 89.69 H+ + 89.69 Phosphate + 89.69 ADP + Biomass  (cytosol) Closed in the default model.

10. Biomass composition (g/g)- Glycerol
   70.66 H2O + 70.66 ATP + 0.0248 Lipids + 0.4097 Protein + 0.3589 Carbohydrates + 0.0737 RNA + 0.0019 DNA + Cofactors and small molecules -> 70.66 H+ + 70.66 Phosphate + 70.66 ADP + Biomass  (cytosol) Closed in the default model.

11. Biomass composition (g/g)- Methanol
   166.771 H2O + 166.771 ATP + 0.0197 Lipids + 0.5023 Protein + 0.2724 Carbohydrates + 0.0649 RNA + 0.0018 DNA + Cofactors and small molecules -> 166.771 H+ + 166.771 Phosphate + 166.771 ADP + Biomass  (cytosol) Closed in the default model.

12. Sterol composition (mmol/mmol)- Glycerol
   0.0156 episterol + 0.9261 Ergosterol + 0.0156 fecosterol + 0.0048 Lanosterol + 0.0377 zymosterol -> Sterols  (cytosol)

13. Lipid composition (mmol/g)- Glycerol
   0.2312 Phosphatidylcholine, yeast-specific + 0.0156 Phosphatidate, yeast-specific + 1.0022 Average fatty acid + 0.0619 phosphatidylserine, yeast-specific + 0.0564 phosphatidyl-1D-myo-inositol, yeast-specific + 0.1679 phosphatidylethanolamine, yeast-specific + 0.0199 Cardiolipin, yeast-specific + 0.4771 Sterols + 0.0874 Average glyceride + 0.0349 Sphingolipids -> Lipids  (cytosol)

14. Lipid composition (mmol/g)- Methanol
   0.1909 Phosphatidylcholine, yeast-specific + 0.0043 Phosphatidate, yeast-specific + 1.6317 Average fatty acid + 0.0556 phosphatidylserine, yeast-specific + 0.0507 phosphatidyl-1D-myo-inositol, yeast-specific + 0.1329 phosphatidylethanolamine, yeast-specific + 0.0183 Cardiolipin, yeast-specific + 0.4026 Sterols + 4e-06 Average glyceride + 0.0349 Sphingolipids -> Lipids  (cytosol) Closed in the default model.

15. Aminoacid composition (mmol/g) - Methanol
   0.6083 L-Glutamine + 0.6083 L-Glutamate + 0.0892 L-Methionine + 0.5668 L-Serine + 0.7674 L-Alanine + 0.5356 L-Aspartate + 0.6344 Glycine + 0.5356 L-Asparagine + 0.5053 L-Arginine + 0.081 L-Tryptophan + 0.3099 L-Phenylalanine + 0.6194 L-Lysine + 0.2376 L-Tyrosine + 0.5692 L-Threonine + 0.0357 L-Cysteine + 0.6906 L-Leucine + 0.2242 L-Histidine + 0.5356 L-Valine + 0.4001 L-Proline + 0.4333 L-Isoleucine -> Protein  (cytosol) Closed in the default model.

16. Sterol composition (mmol/mmol)- Methanol
   0.0306 episterol + 0.8931 Ergosterol + 0.0183 fecosterol + 0.0201 Lanosterol + 0.0376 zymosterol -> Sterols  (cytosol) Closed in the default model.